Kinetic measurements of one enzymatic reaction
Agkistrodon bilineatus: Serine endopeptidases (EC 3.4.21), P33588. Source: Isolation and characterization of a protein C activator from tropical moccasin venom (PMID 2385829).
  forward direction; tissue venom

Reaction: H2O + Ile-Pro-Arg-p-nitroanilide <-> 4-Nitroaniline + Ile-Pro-Arg (SABIO-RK)